Organism: Acidovorax sp. (strain JS42)

Sub-pathway: CMP-3-deoxy-D-manno-octulosonate from 3-deoxy-D-manno-octulosonate and CTP
Step 1 of 1: 3-deoxy-manno-octulosonate cytidylyltransferase, gene kdsB (Ajs_2307), UniProt A1W894, EC 2.7.7.38
  3-deoxy-alpha-D-manno-oct-2-ulosonate + CTP = CMP-3-deoxy-beta-D-manno-octulosonate + diphosphate [RHEA:23448]
  Location: Cytoplasm
  Evidence for the pathway: by sequence model

Pathway: CMP-3-deoxy-D-manno-octulosonate biosynthesis (nucleotide-sugar biosynthesis) in Acidovorax sp. (strain JS42).
